EIF2S3: innate immunity interactions
Curated in InnateDB. Organism: Homo sapiens.

- EIF2S3 interacts with ELAVL1 (physical association; EIF2S3 rna). anti bait coimmunoprecipitation, epithelial cell, cervical cancer cell line, PMID 19322201
- RNF2 interacts with EIF2S3 (physical association). anti bait coimmunoprecipitation, epithelial cell, prostate gland, PMID 24457600; affinity chromatography technology, PMID 24457600